Pyridoxal 5'-phosphate biosynthesis in Bacillus cereus (strain 03BB102)

Class: Cofactor biosynthesis

Member: Pyridoxal 5'-phosphate synthase subunit PdxS, gene pdxS (BCA_0016), UniProt C1ES17, EC 4.3.3.6
  aldehydo-D-ribose 5-phosphate + D-glyceraldehyde 3-phosphate + L-glutamine = pyridoxal 5'-phosphate + L-glutamate + phosphate + 3 H2O + H(+) [RHEA:31507]
  Function: Catalyzes the formation of pyridoxal 5'-phosphate from ribose 5-phosphate (RBP), glyceraldehyde 3-phosphate (G3P) and ammonia. The ammonia is provided by the PdxT subunit. Can also use ribulose 5-phosphate and dihydroxyacetone phosphate as substrates, resulting from enzyme-catalyzed isomerization of RBP and G3P, respectively.
  Evidence for the pathway: by sequence model
Member: Pyridoxal 5'-phosphate synthase subunit PdxT, gene pdxT (BCA_0017), UniProt C1ES18, EC 4.3.3.6, 3.5.1.2
  aldehydo-D-ribose 5-phosphate + D-glyceraldehyde 3-phosphate + L-glutamine = pyridoxal 5'-phosphate + L-glutamate + phosphate + 3 H2O + H(+) [RHEA:31507]
  L-glutamine + H2O = L-glutamate + NH4(+) [RHEA:15889]
  Function: Catalyzes the hydrolysis of glutamine to glutamate and ammonia as part of the biosynthesis of pyridoxal 5'-phosphate. The resulting ammonia molecule is channeled to the active site of PdxS.
  Evidence for the pathway: by sequence model
